# Iturin A
KEGG compound C12266

Properties
Formula: C37H51N12O14R
Sequence: 0 FA  1 Asn  2 D-Tyr  3 D-Asn  4 Gln  5 Pro  6 D-Asn  7 Ser
Type: NRP
Organism: Bacillus subtilis
Gene: 1 ituA [UP:Q93I56]; 2-5 ituB [UP:Q93I55]; 6-7 ituC [UP:Q93I54]

Pathways
Nonribosomal peptide structures (map01054)

Comment
Generic compound
R = fatty acid

Cross-references
CAS:
52229-90-0
PubChem:
ChEBI:
NIKKAJI:
